MNXR167788: reaction in the MetaNetX namespace

Reaction: H(+) (MNXM1) + ADP (MNXM40333) + 1,2-di-(9Z-octadecenoyl)-sn-glycero-3-phosphate (MNXM737147) = ATP (MNXM3) + 1,2-di-(9Z-octadecenoyl)-sn-glycerol (MNXM741599)
Mass and charge balanced.

The same reaction in each source database:
- Rhea 40327: 1,2-di-(9Z-octadecenoyl)-sn-glycerol + ATP = 1,2-di-(9Z-octadecenoyl)-sn-glycero-3-phosphate + ADP + H(+)
